Subunit: ROCK1
Organism: Homo sapiens

Complexes listed under this subunit:
RND3 x2, ROCK1 x2 [PDB; PDB:2v55]
ROCK1 x4, SHROOM2 x4 [PDB; PDB:5f5p]
ISLR2-ROCK1 complex: ROCK1, ISLR2 [CORUM; PMID 29739947]
ROCK1 x2 [PDB; PDB:2esm, PDB:5wng, PDB:7s25, PDB:3v8s, PDB:5uzj, PDB:5wnf, PDB:3d9v, PDB:8p0s]